Neuraminidase (gene NA, UniProt Q75VQ0, HMDBP14418)

Organism: Influenza A virus (A/Texas/1/1977(H3N2))
EC: 3.2.1.18
Specific function: Catalyzes the removal of terminal sialic acid residues from viral and cellular glycoconjugates. Cleaves off the terminal sialic acids on the glycosylated HA during virus budding to facilitate virus release. Additionally helps virus spread through the circulation by further removing sialic acids from the cell surface. These cleavages prevent self-aggregation and ensure the efficient spread of the progeny virus from cell to cell. Otherwise, infection would be limited to one round of replication. Described as a receptor-destroying enzyme because it cleaves a terminal sialic acid from the cellular receptors. May facilitate viral invasion of the upper airways by cleaving the sialic acid moieties on the mucin of the airway epithelial cells. Likely to plays a role in the budding process through its association with lipid rafts during intracellular transport. May additionally display a raft-association independent effect on budding. Plays a role in the determination of host range restriction on replication and virulence. Sialidase activity in late endosome/lysosome traffic seems to enhance virus replication.
Domains: Neur (PF00064)

Gene Ontology
Biological process: carbohydrate metabolic process; viral budding from plasma membrane
Cellular component: integral to membrane; host cell plasma membrane; virion membrane
Molecular function: metal ion binding; exo-alpha-(2->3)-sialidase activity; exo-alpha-(2->6)-sialidase activity; exo-alpha-(2->8)-sialidase activity

References
PMID 16192481, PMID 15567494, PMID 15744059, PMID 14741372